Larocque2014 - Metabolic reconstruction of Clostridium difficile pathogenic strain 630 (iMLTC806cdf) (BioModels MODEL1409240004): Nicotinate and nicotinamide metabolism
Organism: Clostridioides difficile 630
18 reactions.

- NADP+ + L-aspartate ⇌ H+ + NADPH + alpha-iminosuccinate in the cytosol. L-aspartate:NADP+ oxidoreductase (deaminating) (EC 1.4.1.21), no gene assigned.
- NAD+ + L-aspartate ⇌ NADH + H+ + alpha-iminosuccinate in the cytosol. L-aspartate:NAD+ oxidoreductase (deaminating) (EC 1.4.1.21), no gene assigned.
- dihydroxyacetone phosphate + alpha-iminosuccinate → 2 H2O + phosphate + quinolinate in the cytosol. alpha-iminosucinate:dihydroxyacetone phosphate alkyltransferase (EC 2.5.1.72), no gene assigned.
- H+ + 5-phospho-alpha-D-ribose 1-diphosphate + quinolinate → CO2 + diphosphate + nicotinate mononucleotide in the cytosol. nicotinate-nucleotide diphosphorylase (carboxylating) (EC 2.4.2.19), no gene assigned.
- ATP + nicotinate mononucleotide → diphosphate + nicotinate adenine dinucleotide in the cytosol. nicotinamide-nucleotide adenylyltransferase (EC 2.7.7.18), no gene assigned.
- ATP + ammonia + nicotinate adenine dinucleotide → NAD+ + diphosphate + AMP in the cytosol. deamino-NAD+:ammonia ligase (EC 6.3.1.5), no gene assigned.
- H2O + ATP + nicotinate adenine dinucleotide + L-glutamine → L-glutamate + NAD+ + diphosphate + AMP in the cytosol. NAD+ synthase (glutamine-hydrolysing) (EC 6.3.5.1), no gene assigned.
- H2O + NAD+ → H+ + AMP + nicotinamide mononucleotide in the cytosol. NAD+ phosphohydrolase (EC 3.6.1.9), no gene assigned.
- ATP + H+ + nicotinamide mononucleotide → NAD+ + diphosphate in the cytosol. nicotinamide-nucleotide adenylyltransferase (NAD+ forming) (EC 2.7.7.1, 2.7.7.18), no gene assigned.
- H2O + H+ + nicotinamide mononucleotide → phosphate + nicotinamide-beta-riboside in the cytosol. Nicotinamide ribonucleotide phosphohydrolase (EC 3.1.3.5), no gene assigned.
- phosphate + nicotinamide-beta-riboside ⇌ H+ + nicotinamide + alpha-D-ribose-1-phosphate in the cytosol. N-Ribosylnicotinamide:orthophosphate ribosyltransferase (EC 2.4.2.1), no gene assigned.
- H2O + nicotinamide → ammonia + nicotinate in the cytosol. Nicotinamide amidohydrolase (EC 3.5.1.19), no gene assigned.
- H2O + ATP + H+ + 5-phospho-alpha-D-ribose 1-diphosphate + nicotinate → phosphate + ADP + diphosphate + nicotinate mononucleotide in the cytosol. nicotinate mononucleotide:diphosphate phosphoribosyltransferase (EC 2.4.2.11), no gene assigned.
- H2O + nicotinamide-beta-riboside ⇌ H+ + nicotinamide + D-ribose in the cytosol. N-ribosylnicotinamide ribohydrolase (EC 3.2.2.1), no gene assigned.
- H2O + NAD+ ⇌ H+ + nicotinamide + ADP-ribose in the cytosol. NAD+ glycohydrolase (EC 3.2.2.5), no gene assigned.
- H2O + NADP+ → phosphate + NAD+ in the cytosol. NADP+ 2'-phosphohydrolase (EC 3.1.3.2), no gene assigned.
- ATP + NAD+ → ADP + NADP+ in the cytosol. NAD+ kinase (EC 2.7.1.23), no gene assigned.
- L-aspartate + fumarate → succinate + alpha-iminosuccinate in the cytosol. L-aspartate:fumarate oxidoreductase (EC 1.4.3.16), no gene assigned.